Krt16: innate immunity interactions
Curated in InnateDB. Organism: Mus musculus.

Complex of 6 interactors (physical association; Src rna). coimmunoprecipitation, keratinocyte, PMID 22529101